Specialized Proresolving Mediators for Therapeutic Interventions Targeting Metabolic and Inflammatory Disorders
Specialized Proresolving Mediators for Therapeutic Interventions Targeting Metabolic and Inflammatory Disorders. Yong-Hyun Han, et al. Biomol Ther (Seoul). 2021 Sep 1;29(5):455-464. PMC8411019, F2

SPM receptors and associated intracellular signaling pathways. SPMs signal through specific G-protein coupled receptors (GPCRs). RvD1, RvD3 and LXA4 are agonist for ALX/FPR2 and its activity leads to PKA activation to phosphorylate CREB promoting production of anti-inflammatory cytokines, macrophage polarization. RvD1 also influences AKT phosphorylation via PI3K pathway to inhibit NF-kB mediated pro-inflammatory effects. It also enhances ERK1/2 phosphorylation via MEK1/2 to induce anti-inflammatory effects. RvD2 works through DRV2, leading to ERK1/2 or PLC pathway to promote resolution. RvE1 is an agonist for ChemR23 and BLT1. The ChemR23-RvE1 downstream signaling activates AKT phosphorylation, inhibiting NF-kB inflammatory effects. PD1-GPR37 mechanistic actions also found to block PKA activation. MaR1 acts via two distinct receptors, LGR6 and RORα. MaR1 activates RORα transcriptional activity, leading to M2 polarization and 12-LOX expression, an enzyme required for MaR1 syntheis. MaR1 activates LGR6-mediated cAMP signaling to promote macrophage efferocytosis and resolution.

Text mining of the figure suggests these Homo sapiens genes: LGR6, RORA, FPR2, GPR32, GPR37
Text mining of the figure suggests these Mus musculus genes: Lgr6, Rora, Fpr2, gs, Gs, ac, Gpr18, Gpr37
